Pathway figure: Fucoidan ameliorates lipid accumulation, oxidative stress, and NFKB-mediated inflammation by regulating the PI3K/AKT/Nrf2 signaling pathway in a free fatty acid-induced NAFLD spheroid model
Paper: Fucoidan ameliorates lipid accumulation, oxidative stress, and NF-κB-mediated inflammation by regulating the PI3K/AKT/Nrf2 signaling pathway in a free fatty acid-induced NAFLD spheroid model. Xueru Chu, et al. Lipids Health Dis. 2025;24(NA). PMC11831825, F7

Caption: Schematic representation of the possible mechanism by which fucoidan ameliorates FFA-induced oxidative stress and inflammation via regulation of the PI3K/AKT/Nrf2 signaling pathway in a NAFLD spheroid model
